S-(1,2-dichlorovinyl)cysteine (part 17 of 20)
Homo sapiens, Comparative Toxicogenomics Database, MeSH C039961

- [S-(1,2-dichlorovinyl)cysteine co-treated with Lipopolysaccharides] results in increased expression of SIX4 mRNA (PMID 35811015)
- [S-(1,2-dichlorovinyl)cysteine co-treated with Lipopolysaccharides] results in decreased expression of SLA mRNA (PMID 35811015)
- S-(1,2-dichlorovinyl)cysteine inhibits the reaction [Lipopolysaccharides results in increased expression of SLAMF1 mRNA] (PMID 35811015)
- [S-(1,2-dichlorovinyl)cysteine co-treated with Lipopolysaccharides] results in decreased expression of SLAMF6 mRNA (PMID 35811015)
- [S-(1,2-dichlorovinyl)cysteine affects the susceptibility to Lipopolysaccharides] which results in increased expression of SLAMF7 mRNA (PMID 35811015)
- [S-(1,2-dichlorovinyl)cysteine co-treated with Lipopolysaccharides] results in increased expression of SLC12A1 mRNA (PMID 35811015)
- [S-(1,2-dichlorovinyl)cysteine affects the susceptibility to Lipopolysaccharides] which results in increased expression of SLC13A3 mRNA (PMID 35811015)
- [S-(1,2-dichlorovinyl)cysteine co-treated with Lipopolysaccharides] results in increased expression of SLC13A3 mRNA (PMID 35811015)
- [S-(1,2-dichlorovinyl)cysteine co-treated with Lipopolysaccharides] results in increased expression of SLC14A2 mRNA (PMID 35811015)
- [S-(1,2-dichlorovinyl)cysteine affects the susceptibility to Lipopolysaccharides] which results in increased expression of SLC15A3 mRNA (PMID 35811015)
- [S-(1,2-dichlorovinyl)cysteine affects the susceptibility to Lipopolysaccharides] which results in increased expression of SLC16A14 mRNA (PMID 35811015)
- [S-(1,2-dichlorovinyl)cysteine affects the susceptibility to Lipopolysaccharides] which results in increased expression of SLC16A9 mRNA (PMID 35811015)
- [S-(1,2-dichlorovinyl)cysteine affects the susceptibility to Lipopolysaccharides] which results in increased expression of SLC1A2 mRNA (PMID 35811015)
- [S-(1,2-dichlorovinyl)cysteine co-treated with Lipopolysaccharides] results in increased expression of SLC1A2 mRNA (PMID 35811015)
- [S-(1,2-dichlorovinyl)cysteine affects the susceptibility to Lipopolysaccharides] which results in increased expression of SLC1A7 mRNA (PMID 35811015)
- [S-(1,2-dichlorovinyl)cysteine co-treated with Lipopolysaccharides] results in decreased expression of SLC1A7 mRNA (PMID 35811015)
- [S-(1,2-dichlorovinyl)cysteine co-treated with Lipopolysaccharides] results in decreased expression of SLC20A1 mRNA (PMID 35811015)
- [S-(1,2-dichlorovinyl)cysteine affects the susceptibility to Lipopolysaccharides] which results in increased expression of SLC22A1 mRNA (PMID 35811015)
- [S-(1,2-dichlorovinyl)cysteine co-treated with Lipopolysaccharides] results in decreased expression of SLC22A16 mRNA (PMID 35811015)
- S-(1,2-dichlorovinyl)cysteine inhibits the reaction [Lipopolysaccharides results in increased expression of SLC22A23 mRNA] (PMID 35811015)
- [S-(1,2-dichlorovinyl)cysteine affects the susceptibility to Lipopolysaccharides] which results in increased expression of SLC22A25 mRNA (PMID 35811015)
- [S-(1,2-dichlorovinyl)cysteine co-treated with Lipopolysaccharides] results in increased expression of SLC22A25 mRNA (PMID 35811015)
- [S-(1,2-dichlorovinyl)cysteine co-treated with Lipopolysaccharides] results in decreased expression of SLC24A3 mRNA (PMID 35811015)
- [S-(1,2-dichlorovinyl)cysteine affects the susceptibility to Lipopolysaccharides] which results in increased expression of SLC25A20 mRNA (PMID 35811015)
- [S-(1,2-dichlorovinyl)cysteine affects the susceptibility to Lipopolysaccharides] which results in increased expression of SLC25A28 mRNA (PMID 35811015)
- [S-(1,2-dichlorovinyl)cysteine affects the susceptibility to Lipopolysaccharides] which results in increased expression of SLC25A4 mRNA (PMID 35811015)
- [S-(1,2-dichlorovinyl)cysteine affects the susceptibility to Lipopolysaccharides] which results in increased expression of SLC26A7 mRNA (PMID 35811015)
- [S-(1,2-dichlorovinyl)cysteine co-treated with Lipopolysaccharides] results in decreased expression of SLC27A3 mRNA (PMID 35811015)
- [S-(1,2-dichlorovinyl)cysteine co-treated with Lipopolysaccharides] results in decreased expression of SLC2A10 mRNA (PMID 35811015)
- [S-(1,2-dichlorovinyl)cysteine co-treated with Lipopolysaccharides] results in decreased expression of SLC2A3 mRNA (PMID 35811015)
- S-(1,2-dichlorovinyl)cysteine inhibits the reaction [Lipopolysaccharides results in increased expression of SLC2A4 mRNA] (PMID 35811015)
- [S-(1,2-dichlorovinyl)cysteine affects the susceptibility to Lipopolysaccharides] which results in increased expression of SLC2A6 mRNA (PMID 35811015)
- [S-(1,2-dichlorovinyl)cysteine co-treated with Lipopolysaccharides] results in increased expression of SLC2A6 mRNA (PMID 35811015)
- S-(1,2-dichlorovinyl)cysteine inhibits the reaction [Lipopolysaccharides results in increased expression of SLC35D3 mRNA] (PMID 35811015)
- [S-(1,2-dichlorovinyl)cysteine affects the susceptibility to Lipopolysaccharides] which results in increased expression of SLC35F1 mRNA (PMID 35811015)
- [S-(1,2-dichlorovinyl)cysteine affects the susceptibility to Lipopolysaccharides] which results in increased expression of SLC35F3 mRNA (PMID 35811015)
- [S-(1,2-dichlorovinyl)cysteine co-treated with Lipopolysaccharides] results in decreased expression of SLC35F3 mRNA (PMID 35811015)
- [S-(1,2-dichlorovinyl)cysteine co-treated with Lipopolysaccharides] results in decreased expression of SLC38A1 mRNA (PMID 35811015)
- S-(1,2-dichlorovinyl)cysteine inhibits the reaction [Lipopolysaccharides results in increased expression of SLC39A14 mRNA] (PMID 35811015)
- [S-(1,2-dichlorovinyl)cysteine affects the susceptibility to Lipopolysaccharides] which results in increased expression of SLC40A1 mRNA (PMID 35811015)
- [S-(1,2-dichlorovinyl)cysteine affects the susceptibility to Lipopolysaccharides] which results in increased expression of SLC41A2 mRNA (PMID 35811015)
- [S-(1,2-dichlorovinyl)cysteine affects the susceptibility to Lipopolysaccharides] which results in increased expression of SLC43A2 mRNA (PMID 35811015)
- [S-(1,2-dichlorovinyl)cysteine co-treated with Lipopolysaccharides] results in increased expression of SLC43A2 mRNA (PMID 35811015)
- [S-(1,2-dichlorovinyl)cysteine co-treated with Lipopolysaccharides] results in decreased expression of SLC44A2 mRNA (PMID 35811015)
- [S-(1,2-dichlorovinyl)cysteine affects the susceptibility to Lipopolysaccharides] which results in increased expression of SLC44A3 mRNA (PMID 35811015)
- [S-(1,2-dichlorovinyl)cysteine affects the susceptibility to Lipopolysaccharides] which results in increased expression of SLC45A3 mRNA (PMID 35811015)
- [S-(1,2-dichlorovinyl)cysteine co-treated with Lipopolysaccharides] results in decreased expression of SLC45A3 mRNA (PMID 35811015)
- [S-(1,2-dichlorovinyl)cysteine affects the susceptibility to Lipopolysaccharides] which results in increased expression of SLC46A1 mRNA (PMID 35811015)
- [S-(1,2-dichlorovinyl)cysteine co-treated with Lipopolysaccharides] results in decreased expression of SLC46A1 mRNA (PMID 35811015)
- [S-(1,2-dichlorovinyl)cysteine affects the susceptibility to Lipopolysaccharides] which results in increased expression of SLC46A2 mRNA (PMID 35811015)
- [S-(1,2-dichlorovinyl)cysteine co-treated with Lipopolysaccharides] results in decreased expression of SLC46A2 mRNA (PMID 35811015)
- [S-(1,2-dichlorovinyl)cysteine affects the susceptibility to Lipopolysaccharides] which results in increased expression of SLC46A3 mRNA (PMID 35811015)
- [S-(1,2-dichlorovinyl)cysteine affects the susceptibility to Lipopolysaccharides] which results in increased expression of SLC48A1 mRNA (PMID 35811015)
- [S-(1,2-dichlorovinyl)cysteine affects the susceptibility to Lipopolysaccharides] which results in increased expression of SLC5A11 mRNA (PMID 35811015)
- [S-(1,2-dichlorovinyl)cysteine co-treated with Lipopolysaccharides] results in increased expression of SLC5A11 mRNA (PMID 35811015)
- [S-(1,2-dichlorovinyl)cysteine affects the susceptibility to Lipopolysaccharides] which results in increased expression of SLC5A4 mRNA (PMID 35811015)
- [S-(1,2-dichlorovinyl)cysteine co-treated with Lipopolysaccharides] results in increased expression of SLC5A4 mRNA (PMID 35811015)
- S-(1,2-dichlorovinyl)cysteine inhibits the reaction [Lipopolysaccharides results in decreased expression of SLC67A1-AS mRNA] (PMID 35811015)
- [S-(1,2-dichlorovinyl)cysteine affects the susceptibility to Lipopolysaccharides] which results in increased expression of SLC6A11 mRNA (PMID 35811015)
- [S-(1,2-dichlorovinyl)cysteine affects the susceptibility to Lipopolysaccharides] which results in increased expression of SLC6A12 mRNA (PMID 35811015)
- [S-(1,2-dichlorovinyl)cysteine co-treated with Lipopolysaccharides] results in increased expression of SLC6A13 mRNA (PMID 35811015)
- [S-(1,2-dichlorovinyl)cysteine co-treated with Lipopolysaccharides] results in increased expression of SLC7A11 mRNA (PMID 35811015)
- S-(1,2-dichlorovinyl)cysteine promotes the reaction [Lipopolysaccharides results in increased expression of SLC7A11 mRNA] (PMID 35811015)
- [S-(1,2-dichlorovinyl)cysteine co-treated with Lipopolysaccharides] results in increased expression of SLC7A11-AS1 mRNA (PMID 35811015)
- S-(1,2-dichlorovinyl)cysteine promotes the reaction [Lipopolysaccharides results in increased expression of SLC7A11-AS1 mRNA] (PMID 35811015)
- [S-(1,2-dichlorovinyl)cysteine affects the susceptibility to Lipopolysaccharides] which results in increased expression of SLC7A14-AS1 mRNA (PMID 35811015)
- [S-(1,2-dichlorovinyl)cysteine co-treated with Lipopolysaccharides] results in increased expression of SLC7A14-AS1 mRNA (PMID 35811015)
- S-(1,2-dichlorovinyl)cysteine inhibits the reaction [Lipopolysaccharides results in increased expression of SLC7A2 mRNA] (PMID 35811015)
- [S-(1,2-dichlorovinyl)cysteine affects the susceptibility to Lipopolysaccharides] which results in increased expression of SLC7A8 mRNA (PMID 35811015)
- [S-(1,2-dichlorovinyl)cysteine co-treated with Lipopolysaccharides] results in decreased expression of SLC8A1 mRNA (PMID 35811015)
- [S-(1,2-dichlorovinyl)cysteine affects the susceptibility to Lipopolysaccharides] which results in increased expression of SLC9A2 mRNA (PMID 35811015)
- [S-(1,2-dichlorovinyl)cysteine affects the susceptibility to Lipopolysaccharides] which results in increased expression of SLC9A4 mRNA (PMID 35811015)
- [S-(1,2-dichlorovinyl)cysteine co-treated with Lipopolysaccharides] results in increased expression of SLC9A4 mRNA (PMID 35811015)
- [S-(1,2-dichlorovinyl)cysteine co-treated with Lipopolysaccharides] results in decreased expression of SLC9A7P1 mRNA (PMID 35811015)
- S-(1,2-dichlorovinyl)cysteine promotes the reaction [Lipopolysaccharides results in decreased expression of SLC9A7P1 mRNA] (PMID 35811015)
- [S-(1,2-dichlorovinyl)cysteine affects the susceptibility to Lipopolysaccharides] which results in increased expression of SLCO2B1 mRNA (PMID 35811015)
- [S-(1,2-dichlorovinyl)cysteine affects the susceptibility to Lipopolysaccharides] which results in increased expression of SLCO3A1 mRNA (PMID 35811015)
- [S-(1,2-dichlorovinyl)cysteine affects the susceptibility to Lipopolysaccharides] which results in increased expression of SLCO4C1 mRNA (PMID 35811015)
- [S-(1,2-dichlorovinyl)cysteine affects the susceptibility to Lipopolysaccharides] which results in increased expression of SLCO5A1 mRNA (PMID 35811015)
- [S-(1,2-dichlorovinyl)cysteine co-treated with Lipopolysaccharides] results in increased expression of SLCO5A1 mRNA (PMID 35811015)
- [S-(1,2-dichlorovinyl)cysteine co-treated with Lipopolysaccharides] results in decreased expression of SLFN12 mRNA (PMID 35811015)
- S-(1,2-dichlorovinyl)cysteine inhibits the reaction [Lipopolysaccharides results in decreased expression of SLFN12L mRNA] (PMID 35811015)
- [S-(1,2-dichlorovinyl)cysteine co-treated with Lipopolysaccharides] results in decreased expression of SLITRK5 mRNA (PMID 35811015)
- S-(1,2-dichlorovinyl)cysteine inhibits the reaction [Lipopolysaccharides results in increased expression of SMAD1 mRNA] (PMID 35811015)
- [S-(1,2-dichlorovinyl)cysteine co-treated with Lipopolysaccharides] results in decreased expression of SMAGP mRNA (PMID 35811015)
- [S-(1,2-dichlorovinyl)cysteine affects the susceptibility to Lipopolysaccharides] which results in increased expression of SMC2-DT mRNA (PMID 35811015)
- [S-(1,2-dichlorovinyl)cysteine affects the susceptibility to Lipopolysaccharides] which results in increased expression of SMIM10 mRNA (PMID 35811015)
- [S-(1,2-dichlorovinyl)cysteine affects the susceptibility to Lipopolysaccharides] which results in increased expression of SMIM2 mRNA (PMID 35811015)
- [S-(1,2-dichlorovinyl)cysteine co-treated with Lipopolysaccharides] results in increased expression of SMIM2 mRNA (PMID 35811015)
- [S-(1,2-dichlorovinyl)cysteine affects the susceptibility to Lipopolysaccharides] which results in increased expression of SMIM32 mRNA (PMID 35811015)
- [S-(1,2-dichlorovinyl)cysteine co-treated with Lipopolysaccharides] results in decreased expression of SMIM32 mRNA (PMID 35811015)
- [S-(1,2-dichlorovinyl)cysteine affects the susceptibility to Lipopolysaccharides] which results in increased expression of SMIM38 mRNA (PMID 35811015)
- [S-(1,2-dichlorovinyl)cysteine co-treated with Lipopolysaccharides] results in increased expression of SMIM38 mRNA (PMID 35811015)
- [S-(1,2-dichlorovinyl)cysteine affects the susceptibility to Lipopolysaccharides] which results in increased expression of SMPD3 mRNA (PMID 35811015)
- [S-(1,2-dichlorovinyl)cysteine affects the susceptibility to Lipopolysaccharides] which results in increased expression of SNAI2 mRNA (PMID 35811015)
- [S-(1,2-dichlorovinyl)cysteine co-treated with Lipopolysaccharides] results in increased expression of SNAI2 mRNA (PMID 35811015)
- [S-(1,2-dichlorovinyl)cysteine affects the susceptibility to Lipopolysaccharides] which results in increased expression of SNAI3 mRNA (PMID 35811015)
- [S-(1,2-dichlorovinyl)cysteine co-treated with Lipopolysaccharides] results in decreased expression of SNAI3 mRNA (PMID 35811015)
- [S-(1,2-dichlorovinyl)cysteine affects the susceptibility to Lipopolysaccharides] which results in increased expression of SNAP23P1 mRNA (PMID 35811015)
- [S-(1,2-dichlorovinyl)cysteine affects the susceptibility to Lipopolysaccharides] which results in increased expression of SNAP25 mRNA (PMID 35811015)
- [S-(1,2-dichlorovinyl)cysteine affects the susceptibility to Lipopolysaccharides] which results in increased expression of SNHG15 mRNA (PMID 35811015)
- [S-(1,2-dichlorovinyl)cysteine affects the susceptibility to Lipopolysaccharides] which results in increased expression of SNN mRNA (PMID 35811015)
- [S-(1,2-dichlorovinyl)cysteine co-treated with Lipopolysaccharides] results in increased expression of SNN mRNA (PMID 35811015)
- [S-(1,2-dichlorovinyl)cysteine affects the susceptibility to Lipopolysaccharides] which results in increased expression of SNORA14B mRNA (PMID 35811015)
- [S-(1,2-dichlorovinyl)cysteine co-treated with Lipopolysaccharides] results in increased expression of SNORA14B mRNA (PMID 35811015)
- [S-(1,2-dichlorovinyl)cysteine affects the susceptibility to Lipopolysaccharides] which results in increased expression of SNORD11 mRNA (PMID 35811015)
- [S-(1,2-dichlorovinyl)cysteine co-treated with Lipopolysaccharides] results in increased expression of SNORD11 mRNA (PMID 35811015)
- [S-(1,2-dichlorovinyl)cysteine affects the susceptibility to Lipopolysaccharides] which results in increased expression of SNORD20 mRNA (PMID 35811015)
- [S-(1,2-dichlorovinyl)cysteine affects the susceptibility to Lipopolysaccharides] which results in increased expression of SNORD3B-2 mRNA (PMID 35811015)
- [S-(1,2-dichlorovinyl)cysteine affects the susceptibility to Lipopolysaccharides] which results in increased expression of SNORD63 mRNA (PMID 35811015)
- [S-(1,2-dichlorovinyl)cysteine co-treated with Lipopolysaccharides] results in increased expression of SNORD63 mRNA (PMID 35811015)
- [S-(1,2-dichlorovinyl)cysteine affects the susceptibility to Lipopolysaccharides] which results in increased expression of SNORD72 mRNA (PMID 35811015)
- [S-(1,2-dichlorovinyl)cysteine affects the susceptibility to Lipopolysaccharides] which results in increased expression of SNORD89 mRNA (PMID 35811015)
- [S-(1,2-dichlorovinyl)cysteine affects the susceptibility to Lipopolysaccharides] which results in increased expression of SNORD93 mRNA (PMID 35811015)
- [S-(1,2-dichlorovinyl)cysteine co-treated with Lipopolysaccharides] results in decreased expression of SNX10 mRNA (PMID 35811015)
- [S-(1,2-dichlorovinyl)cysteine affects the susceptibility to Lipopolysaccharides] which results in increased expression of SNX18 mRNA (PMID 35811015)
- [S-(1,2-dichlorovinyl)cysteine affects the susceptibility to Lipopolysaccharides] which results in increased expression of SNX18P3 mRNA (PMID 35811015)
- [S-(1,2-dichlorovinyl)cysteine co-treated with Lipopolysaccharides] results in increased expression of SNX18P3 mRNA (PMID 35811015)
- [S-(1,2-dichlorovinyl)cysteine affects the susceptibility to Lipopolysaccharides] which results in increased expression of SNX30 mRNA (PMID 35811015)
- [S-(1,2-dichlorovinyl)cysteine co-treated with Lipopolysaccharides] results in decreased expression of SNX30 mRNA (PMID 35811015)
- [S-(1,2-dichlorovinyl)cysteine affects the susceptibility to Lipopolysaccharides] which results in increased expression of SNX31 mRNA (PMID 35811015)
- [S-(1,2-dichlorovinyl)cysteine affects the susceptibility to Lipopolysaccharides] which results in increased expression of SOAT2 mRNA (PMID 35811015)
- [S-(1,2-dichlorovinyl)cysteine affects the susceptibility to Lipopolysaccharides] which results in increased expression of SOCS1 mRNA (PMID 35811015)
- [S-(1,2-dichlorovinyl)cysteine co-treated with Lipopolysaccharides] results in increased expression of SOCS1 mRNA (PMID 35811015)
- S-(1,2-dichlorovinyl)cysteine inhibits the reaction [Lipopolysaccharides results in increased expression of SOCS2 mRNA] (PMID 35811015)
- [S-(1,2-dichlorovinyl)cysteine co-treated with Lipopolysaccharides] results in increased expression of SOCS3 mRNA (PMID 35811015)
- S-(1,2-dichlorovinyl)cysteine inhibits the reaction [Lipopolysaccharides results in increased expression of SOCS3 mRNA] (PMID 35811015)
- [S-(1,2-dichlorovinyl)cysteine affects the susceptibility to Lipopolysaccharides] which results in increased expression of SOD2 mRNA (PMID 35811015)
- [S-(1,2-dichlorovinyl)cysteine co-treated with Lipopolysaccharides] results in increased expression of SOD2 mRNA (PMID 35811015)
- S-(1,2-dichlorovinyl)cysteine inhibits the reaction [Lipopolysaccharides results in decreased expression of SOD2-OT1 mRNA] (PMID 35811015)
- [S-(1,2-dichlorovinyl)cysteine co-treated with Lipopolysaccharides] results in increased expression of SORBS1 mRNA (PMID 35811015)
- [S-(1,2-dichlorovinyl)cysteine affects the susceptibility to Lipopolysaccharides] which results in increased expression of SORL1 mRNA (PMID 35811015)
- [S-(1,2-dichlorovinyl)cysteine co-treated with Lipopolysaccharides] results in decreased expression of SORL1 mRNA (PMID 35811015)
- [S-(1,2-dichlorovinyl)cysteine co-treated with Lipopolysaccharides] results in decreased expression of SORT1 mRNA (PMID 35811015)
- [S-(1,2-dichlorovinyl)cysteine co-treated with Lipopolysaccharides] results in increased expression of SOX2-OT mRNA (PMID 35811015)
- [S-(1,2-dichlorovinyl)cysteine co-treated with Lipopolysaccharides] results in increased expression of SOX30 mRNA (PMID 35811015)
- [S-(1,2-dichlorovinyl)cysteine affects the susceptibility to Lipopolysaccharides] which results in increased expression of SOX7 mRNA (PMID 35811015)
- [S-(1,2-dichlorovinyl)cysteine affects the susceptibility to Lipopolysaccharides] which results in increased expression of SP110 mRNA (PMID 35811015)
- [S-(1,2-dichlorovinyl)cysteine affects the susceptibility to Lipopolysaccharides] which results in increased expression of SP6 mRNA (PMID 35811015)
- [S-(1,2-dichlorovinyl)cysteine co-treated with Lipopolysaccharides] results in decreased expression of SP6 mRNA (PMID 35811015)
- [S-(1,2-dichlorovinyl)cysteine co-treated with Lipopolysaccharides] results in increased expression of SP8 mRNA (PMID 35811015)
- S-(1,2-dichlorovinyl)cysteine inhibits the reaction [Lipopolysaccharides results in increased expression of SP8 mRNA] (PMID 35811015)
- [S-(1,2-dichlorovinyl)cysteine affects the susceptibility to Lipopolysaccharides] which results in increased expression of SPAAR mRNA (PMID 35811015)
- [S-(1,2-dichlorovinyl)cysteine co-treated with Lipopolysaccharides] results in increased expression of SPAAR mRNA (PMID 35811015)
- [S-(1,2-dichlorovinyl)cysteine affects the susceptibility to Lipopolysaccharides] which results in increased expression of SPAG16 mRNA (PMID 35811015)
- [S-(1,2-dichlorovinyl)cysteine affects the susceptibility to Lipopolysaccharides] which results in increased expression of SPAG9 mRNA (PMID 35811015)
- [S-(1,2-dichlorovinyl)cysteine affects the susceptibility to Lipopolysaccharides] which results in increased expression of SPATA12 mRNA (PMID 35811015)
- [S-(1,2-dichlorovinyl)cysteine affects the susceptibility to Lipopolysaccharides] which results in increased expression of SPATA13-AS1 mRNA (PMID 35811015)
- [S-(1,2-dichlorovinyl)cysteine affects the susceptibility to Lipopolysaccharides] which results in increased expression of SPATA17 mRNA (PMID 35811015)
- [S-(1,2-dichlorovinyl)cysteine affects the susceptibility to Lipopolysaccharides] which results in increased expression of SPATA31E1 mRNA (PMID 35811015)
- [S-(1,2-dichlorovinyl)cysteine co-treated with Lipopolysaccharides] results in increased expression of SPATA31E1 mRNA (PMID 35811015)
- [S-(1,2-dichlorovinyl)cysteine affects the susceptibility to Lipopolysaccharides] which results in increased expression of SPATA41 mRNA (PMID 35811015)
- [S-(1,2-dichlorovinyl)cysteine affects the susceptibility to Lipopolysaccharides] which results in increased expression of SPATA45 mRNA (PMID 35811015)
- [S-(1,2-dichlorovinyl)cysteine affects the susceptibility to Lipopolysaccharides] which results in increased expression of SPECC1 mRNA (PMID 35811015)
- [S-(1,2-dichlorovinyl)cysteine co-treated with Lipopolysaccharides] results in decreased expression of SPECC1 mRNA (PMID 35811015)
- [S-(1,2-dichlorovinyl)cysteine affects the susceptibility to Lipopolysaccharides] which results in increased expression of SPECC1P1 mRNA (PMID 35811015)
- [S-(1,2-dichlorovinyl)cysteine affects the susceptibility to Lipopolysaccharides] which results in increased expression of SPN mRNA (PMID 35811015)
- [S-(1,2-dichlorovinyl)cysteine co-treated with Lipopolysaccharides] results in decreased expression of SPN mRNA (PMID 35811015)
- [S-(1,2-dichlorovinyl)cysteine affects the susceptibility to Lipopolysaccharides] which results in increased expression of SPNS2 mRNA (PMID 35811015)
- [S-(1,2-dichlorovinyl)cysteine co-treated with Lipopolysaccharides] results in decreased expression of SPNS2 mRNA (PMID 35811015)
- [S-(1,2-dichlorovinyl)cysteine co-treated with Lipopolysaccharides] results in increased expression of SPOCK2 mRNA (PMID 35811015)
- [S-(1,2-dichlorovinyl)cysteine affects the susceptibility to Lipopolysaccharides] which results in increased expression of SPON2 mRNA (PMID 35811015)
- [S-(1,2-dichlorovinyl)cysteine co-treated with Lipopolysaccharides] results in decreased expression of SPRED1 mRNA (PMID 35811015)
- S-(1,2-dichlorovinyl)cysteine promotes the reaction [Lipopolysaccharides results in decreased expression of SPRED1 mRNA] (PMID 35811015)
- S-(1,2-dichlorovinyl)cysteine inhibits the reaction [Lipopolysaccharides results in increased expression of SPRR2D mRNA] (PMID 35811015)
- [S-(1,2-dichlorovinyl)cysteine co-treated with Lipopolysaccharides] results in decreased expression of SPRY2 mRNA (PMID 35811015)
- [S-(1,2-dichlorovinyl)cysteine affects the susceptibility to Lipopolysaccharides] which results in increased expression of SPSB4 mRNA (PMID 35811015)
- [S-(1,2-dichlorovinyl)cysteine affects the susceptibility to Lipopolysaccharides] which results in increased expression of SPTA1 mRNA (PMID 35811015)
- [S-(1,2-dichlorovinyl)cysteine co-treated with Lipopolysaccharides] results in increased expression of SPTA1 mRNA (PMID 35811015)
- [S-(1,2-dichlorovinyl)cysteine affects the susceptibility to Lipopolysaccharides] which results in increased expression of SPTSSB mRNA (PMID 35811015)
- [S-(1,2-dichlorovinyl)cysteine co-treated with Lipopolysaccharides] results in decreased expression of SPTSSB mRNA (PMID 35811015)
- [S-(1,2-dichlorovinyl)cysteine co-treated with Lipopolysaccharides] results in increased expression of SPX mRNA (PMID 35811015)
- [S-(1,2-dichlorovinyl)cysteine co-treated with Lipopolysaccharides] results in increased expression of SQSTM1 mRNA (PMID 35811015)
- [S-(1,2-dichlorovinyl)cysteine affects the susceptibility to Lipopolysaccharides] which results in increased expression of SRC mRNA (PMID 35811015)
- [S-(1,2-dichlorovinyl)cysteine co-treated with Lipopolysaccharides] results in increased expression of SRC mRNA (PMID 35811015)
- [S-(1,2-dichlorovinyl)cysteine affects the susceptibility to Lipopolysaccharides] which results in increased expression of SRD5A2 mRNA (PMID 35811015)
- [S-(1,2-dichlorovinyl)cysteine co-treated with Lipopolysaccharides] results in increased expression of SRD5A2 mRNA (PMID 35811015)
- S-(1,2-dichlorovinyl)cysteine inhibits the reaction [Lipopolysaccharides results in decreased expression of SRGAP3 mRNA] (PMID 35811015)
- [S-(1,2-dichlorovinyl)cysteine affects the susceptibility to Lipopolysaccharides] which results in increased expression of SRSF12 mRNA (PMID 35811015)
- [S-(1,2-dichlorovinyl)cysteine affects the susceptibility to Lipopolysaccharides] which results in increased expression of SRXN1 mRNA (PMID 35811015)
- [S-(1,2-dichlorovinyl)cysteine co-treated with Lipopolysaccharides] results in increased expression of SRXN1 mRNA (PMID 35811015)
- [S-(1,2-dichlorovinyl)cysteine affects the susceptibility to Lipopolysaccharides] which results in increased expression of SSC5D mRNA (PMID 35811015)
- [S-(1,2-dichlorovinyl)cysteine co-treated with Lipopolysaccharides] results in decreased expression of SSC5D mRNA (PMID 35811015)
- [S-(1,2-dichlorovinyl)cysteine affects the susceptibility to Lipopolysaccharides] which results in increased expression of SSMEM1 mRNA (PMID 35811015)
- S-(1,2-dichlorovinyl)cysteine inhibits the reaction [Lipopolysaccharides results in increased expression of SSTR2 mRNA] (PMID 35811015)
- [S-(1,2-dichlorovinyl)cysteine affects the susceptibility to Lipopolysaccharides] which results in increased expression of ST3GAL5 mRNA (PMID 35811015)
- [S-(1,2-dichlorovinyl)cysteine co-treated with Lipopolysaccharides] results in decreased expression of ST3GAL5 mRNA (PMID 35811015)
- [S-(1,2-dichlorovinyl)cysteine affects the susceptibility to Lipopolysaccharides] which results in increased expression of ST3GAL5-AS1 mRNA (PMID 35811015)
- [S-(1,2-dichlorovinyl)cysteine co-treated with Lipopolysaccharides] results in decreased expression of ST3GAL5-AS1 mRNA (PMID 35811015)
- [S-(1,2-dichlorovinyl)cysteine co-treated with Lipopolysaccharides] results in decreased expression of ST3GAL6 mRNA (PMID 35811015)
- [S-(1,2-dichlorovinyl)cysteine affects the susceptibility to Lipopolysaccharides] which results in increased expression of ST6GALNAC2 mRNA (PMID 35811015)
- [S-(1,2-dichlorovinyl)cysteine co-treated with Lipopolysaccharides] results in decreased expression of ST6GALNAC2 mRNA (PMID 35811015)
- [S-(1,2-dichlorovinyl)cysteine co-treated with Lipopolysaccharides] results in decreased expression of ST6GALNAC5 mRNA (PMID 35811015)
- [S-(1,2-dichlorovinyl)cysteine affects the susceptibility to Lipopolysaccharides] which results in increased expression of ST7-AS1 mRNA (PMID 35811015)
- [S-(1,2-dichlorovinyl)cysteine co-treated with Lipopolysaccharides] results in increased expression of ST7-AS1 mRNA (PMID 35811015)
- [S-(1,2-dichlorovinyl)cysteine affects the susceptibility to Lipopolysaccharides] which results in increased expression of ST8SIA5 mRNA (PMID 35811015)
- [S-(1,2-dichlorovinyl)cysteine co-treated with Lipopolysaccharides] results in decreased expression of ST8SIA5 mRNA (PMID 35811015)
- [S-(1,2-dichlorovinyl)cysteine co-treated with Lipopolysaccharides] results in decreased expression of STAC2 mRNA (PMID 35811015)
- [S-(1,2-dichlorovinyl)cysteine co-treated with Lipopolysaccharides] results in decreased expression of STAMBPL1 mRNA (PMID 35811015)
- [S-(1,2-dichlorovinyl)cysteine affects the susceptibility to Lipopolysaccharides] which results in increased expression of STAP1 mRNA (PMID 35811015)
- [S-(1,2-dichlorovinyl)cysteine co-treated with Lipopolysaccharides] results in decreased expression of STARD13 mRNA (PMID 35811015)
- [S-(1,2-dichlorovinyl)cysteine affects the susceptibility to Lipopolysaccharides] which results in increased expression of STARD4 mRNA (PMID 35811015)
- [S-(1,2-dichlorovinyl)cysteine affects the susceptibility to Lipopolysaccharides] which results in increased expression of STARD4-AS1 mRNA (PMID 35811015)
